fumitremorgin C biosynthesis

Organisms with evidence: Streptomyces lasalocidi, Streptomyces sp. SNA15896, Aspergillus fumigatus
Source: MetaCyc
The source copy stores no step order; order and directions below are inferred from shared metabolites.

Steps:
1. a holo-[L-tryptophyl-carrier protein] + L-tryptophan + ATP => an L-tryptophyl-[L-tryptophyl-carrier protein] + AMP + diphosphate (EC 6.2.1.73; RXN-17146)
   enzyme: L-tryptophan--[tryptophanyl-carrier protein] ligase [Streptomyces lasaliensis], encoded by ecm13 (Q0X0B2)
   enzyme: L-tryptophan--[tryptophanyl-carrier protein] ligase [Streptomyces sp. SNA15896], encoded by swb11 (D2KTY0)
   follows step 3
2. L-proline + a holo-[L-prolyl-carrier protein] + ATP => an L-prolyl-[peptidyl-carrier protein] + AMP + diphosphate (EC 6.2.1.53; RXN-19068)
   enzyme: L-proline-[L-prolyl-carrier protein] ligase, gene not recorded
   follows step 3
3. an L-prolyl-[peptidyl-carrier protein] + an L-tryptophyl-[L-tryptophyl-carrier protein] => brevianamide F + a holo-[L-prolyl-carrier protein] + a holo-[L-tryptophyl-carrier protein] + 2 H+ (EC 6.3.3.-; RXN-15642)
   enzyme: brevianamide F synthase [Aspergillus fumigatus], encoded by ftmA (B9WZX0)
   follows step 1
4. prenyl diphosphate + brevianamide F => diphosphate + tryprostatin B (EC 2.5.1.106; RXN-14418)
   enzyme: tryprostatin B synthase [Aspergillus fumigatus], encoded by ftmB (AFUA_8G00210)
5. tryprostatin B + a reduced [NADPH-hemoprotein reductase] + oxygen => 6-hydroxytryprostatin B + an oxidized [NADPH-hemoprotein reductase] + H2O (EC 1.14.14.118; RXN-14413)
   enzyme: tryprostatin B 6-hydroxylase [Aspergillus fumigatus], encoded by ftmC (B9WZX1)
6. S-adenosyl-L-methionine + 6-hydroxytryprostatin B => S-adenosyl-L-homocysteine + tryprostatin A + H+ (EC 2.1.1.293; RXN-14927)
   enzyme: 6-hydroxytryprostatin B O-methyltransferase [Aspergillus fumigatus], encoded by ftmD (B9WZX2)
7. tryprostatin A + a reduced [NADPH-hemoprotein reductase] + oxygen => fumitremorgin C + an oxidized [NADPH-hemoprotein reductase] + 2 H2O (EC 1.14.19.71; RXN-14415)
   enzyme: fumitremorgin C synthase [Aspergillus fumigatus], encoded by ftmE (B9WZX4)
8. tryprostatin B + a reduced [NADPH-hemoprotein reductase] + oxygen => demethoxyfumitremorgin C + an oxidized [NADPH-hemoprotein reductase] + 2 H2O (EC 1.14.19.71; RXN-14416)
   enzyme: demethoxyfumitremorgin C synthase [Aspergillus fumigatus], encoded by ftmE (B9WZX4)
   follows step 4
9. demethoxyfumitremorgin C => fumitremorgin C (RXN-15644)
   no enzyme is linked to this step in the database

Genes (7): ecm13, swb11, ftmA, ftmB, ftmC, ftmD, ftmE

Identifier: PWY-7525
Pathway class: Alkaloid Biosynthesis
Part of: superpathway of fumitremorgin biosynthesis
Expected taxonomic range: Aspergillaceae; Fungi
